CMP-N-acetylneuraminate biosynthetic process (Mouse)
Organism: Mus musculus
Type: Gene Ontology causal activity model

Activities:
1. transporter activity, enabled by nuclear pore
   ends in: nucleoplasm
   part of: biosynthetic process (part of N-acetylneuraminate biosynthetic process; primary output CMP-N-acetyl-beta-neuraminate(2-)); biosynthetic process (part of biosynthetic process (part of N-acetylneuraminate biosynthetic process; primary output CMP-N-acetyl-beta-neuraminate(2-)); primary output N-acetylneuraminate)
   primary input: N-acetylneuraminate
   primary output: N-acetylneuraminate
   starts from: cytosol
2. transporter activity, enabled by nuclear pore
   ends in: cytosol
   part of: biosynthetic process (part of N-acetylneuraminate biosynthetic process; primary output CMP-N-acetyl-beta-neuraminate(2-))
   primary input: CMP-N-acetyl-beta-neuraminate(2-)
   primary output: CMP-N-acetyl-beta-neuraminate(2-)
   starts from: nucleoplasm
3. transporter activity, enabled by Slc35a1 [PMID 8755516]
   ends in: Golgi lumen [PMID 8755516]
   part of: biosynthetic process (part of N-acetylneuraminate biosynthetic process; primary output CMP-N-acetyl-beta-neuraminate(2-)) [PMID 32303557]
   primary input: CMP-N-acetyl-beta-neuraminate(2-) [PMID 8755516]
   primary output: CMP-N-acetyl-beta-neuraminate(2-)
   starts from: cytosol [PMID 8755516]
4. UDP-N-acetylglucosamine 2-epimerase activity, enabled by Gne [PMID 10745088, PMID 17549255]
   UDP-N-acetyl-alpha-D-glucosamine(2-) => aldehydo-N-acetyl-D-mannosamine
   occurs in: cytosol [PMID 10745088]
   part of: biosynthetic process (part of biosynthetic process (part of N-acetylneuraminate biosynthetic process; primary output CMP-N-acetyl-beta-neuraminate(2-)); primary output N-acetylneuraminate) [PMID 11929971, PMID 17549255]
5. N-acylmannosamine kinase activity, enabled by Gne [PMID 38237079]
   aldehydo-N-acetyl-D-mannosamine => aldehydo-N-acetyl-D-mannosamine 6-phosphate
   occurs in: cytosol [PMID 10745088]
   part of: biosynthetic process (part of biosynthetic process (part of N-acetylneuraminate biosynthetic process; primary output CMP-N-acetyl-beta-neuraminate(2-)); primary output N-acetylneuraminate) [PMID 11929971, PMID 17549255]
6. N-acylneuraminate-9-phosphate synthase activity, enabled by Nans [PMID 10873658]
   aldehydo-N-acetyl-D-mannosamine 6-phosphate => N-acylneuraminate 9-phosphate(3-)
   occurs in: cytosol [PMID 10873658]
   part of: biosynthetic process (part of biosynthetic process (part of N-acetylneuraminate biosynthetic process; primary output CMP-N-acetyl-beta-neuraminate(2-)); primary output N-acetylneuraminate) [PMID 31121216]
7. N-acylneuraminate-9-phosphatase activity, enabled by Nanp [PMID 16237198]
   N-acylneuraminate 9-phosphate(3-) => N-acetylneuraminate
   occurs in: cytosol [PMID 16237198]
   part of: biosynthetic process (part of biosynthetic process (part of N-acetylneuraminate biosynthetic process; primary output CMP-N-acetyl-beta-neuraminate(2-)); primary output N-acetylneuraminate) [PMID 16237198]
8. N-acylneuraminate cytidylyltransferase activity, enabled by Cmas [PMID 11893746]
   N-acetylneuraminate => CMP-N-acetyl-beta-neuraminate(2-)
   occurs in: nucleoplasm [PMID 11893746, PMID 17292865]
   part of: biosynthetic process (part of N-acetylneuraminate biosynthetic process; primary output CMP-N-acetyl-beta-neuraminate(2-)) [PMID 30382946]

Gene products: Cmas, Gne, Nanp, Nans, Slc35a1